MNXR130235: pancreatic ribonuclease

Reaction: 3'-UMP (MNXM1102189) + adenosine (MNXM1105760) = Uridine monophosphate-adenine (MNXM169399) + H2O (WATER)
Not balanced or not checked.
EC numbers: 4.6.1.18 (pancreatic ribonuclease)

The same reaction in each source database:
- SABIO-RK 11061: H2O + Uridine monophosphate-adenine = Adenosine + Uridine 3'-phosphate
